Caption: Roles of the nigrostriatal pathway in the regulation of the basal ganglia pathway. Medium spiny neurons (MSNs) in the putamen receive stimulatory input through the cortico-striatal glutamatergic neurons. They also receive dopaminergic input through nigrostriatal DAergic neurons. DA stimulates the direct pathway by acting on the D1Rs expressed on the MSNs that project to the GPi but inhibits the indirect pathway by acting on the D2Rs expressed on the MSNs that project to the GPe. Thus, degeneration of DAergic neurons originating from the SN results in an under-stimulation of the direct pathway and under-inhibition of the indirect pathway, resulting in problems with purposeful movement. DR, dopamine receptor; Glu, glutamine; NMDAR, NMDA receptor. Figures created with https://biorender.com/ (accessed on 13 April 2021).
Paper: Roles of the Functional Interaction between Brain Cholinergic and Dopaminergic Systems in the Pathogenesis and Treatment of Schizophrenia and Parkinson’s Disease. Srijan Acharya, et al. Int J Mol Sci. 2021 May;22(9):4299. PMC8122651, F2
Pathway figure: The Functional Interaction between Brain Cholinergic and Dopaminergic Systems in the Pathogenesis and Treatment of Schizophrenia and Parkinson’s Disease
